Pathogenicity and factors associated with the disruption of the normal cellular activity
Diffuse Gastric Cancer: A Summary of Analogous Contributing Factors for Its Molecular Pathogenicity. Shamshul Ansari, et al. Int J Mol Sci. 2018 Aug;19(8):2424. PMC6121269, F2

Pathogenicity and factors associated with the disruption of the normal cellular activity. Hyper-methylation of the CDH1 gene and mutational alteration in TP53 protein causes the impaired synthesis of E-cadherin. The truncated APC causes accumulation of β-catenin, which activates the β-catenin-dependent genes and Wnt pathway, altering normal cellular functions. The Wnt pathway after its activation causes the accumulation of β-catenins in cytoplasm and its translocation into the nucleus where it transcriptionally activates the transcription factors belonging to the TCF family. The recurrent mutation in RhoA is able to alter the RhoA pathway, which has a deleterious effect on E-cadherin.

Automatic matches of the figure's words to Homo sapiens gene names (unchecked): TP53, CDH1, RHOA, CTNNB1, APC
